Relations of Homo sapiens IGIP in Comparative Toxicogenomics Database, through Pathway Commons
This database curates links between chemicals and genes. Its gene-to-gene pairs are inferred by rule, often only because both genes are linked to the same chemical, so the cited papers may not show a direct effect.

IGIP has its expression controlled by INS [PMID 28628672].
IGIP is affected by 17beta-estradiol [PMID 31614463]; 3-isobutyl-1-methyl-7H-xanthine [PMID 28628672]; 4,4'-sulfonyldiphenol [PMID 28628672]; N(alpha)-methyl-L-tryptophan [PMID 31054353]; Resveratrol [PMID 23557933]; aflatoxin B1 [PMID 27153756]; all-trans-retinoic acid [PMID 33167477]; bisphenol A [PMID 28628672]; bisphenol F [PMID 28628672]; butanal [PMID 26079696]; cyclosporin A [PMID 25562108]; dexamethasone [PMID 28628672]; doxorubicin [PMID 29803840]; indometacin [PMID 28628672]; lead(0) [PMID 19921347]; leflunomide [PMID 28988120]; methylparaben [PMID 31745603]; perfluorooctane-1-sulfonic acid [PMID 27153767]; silicon dioxide [PMID 25895662]; valproic acid [PMID 23179753].